A drug

## Properties
  Formula: C225H348N48O68
  Exact mass: 4810.5249
  Mol weight: 4813.45
  Type: Peptide Modified peptide
  Sequence: YXEGTFTSDY SIXLDKIAQK AFVQWLIAGG PSSGAPPPS

## Efficacy
  Antidiabetic, Gastric inhibitory polypeptide receptor agonist, Glucagon-like peptide 1 (GLP-1) receptor agonist

## Diseases
  Type 2 diabetes mellitus

## Targets
  GIPR
  GLP1R

## Pathways of the targets
  cAMP signaling pathway (hsa04024)
  Neuroactive ligand-receptor interaction (hsa04080)
  Insulin secretion (hsa04911)

## Class
  Antidiabetic agent
  DG02044  Hypoglycemic agent
  DG01493  GLP-1 receptor agonist

The drug described above: Tirzepatide (JAN/USAN)
KEGG drug D11360
Also called: Mounjaro (TN); Zepbound (TN)

## Classification
  Anatomical Therapeutic Chemical (ATC) classification > A ALIMENTARY TRACT AND METABOLISM > A10 DRUGS USED IN DIABETES > A10B BLOOD GLUCOSE LOWERING DRUGS, EXCL. INSULINS > A10BX Other blood glucose lowering drugs, excl. insulins > A10BX16 Tirzepatide
  USP drug classification > Blood Glucose Regulators > Antidiabetic Agents > Glucose Control Agents, Other > Tirzepatide
  Therapeutic category of drugs in Japan > 2  Agents affecting individual organs > 24  Hormones > 249  Miscellaneous > 2499  Others
  Drug groups > Antidiabetic agent > DG02044  Hypoglycemic agent > DG01493  GLP-1 receptor agonist
  Drug classes > Antidiabetic agent > DG01493  GLP-1 receptor agonist
  Drug classes > Antidiabetic agent > DG02044  Hypoglycemic agent
  Target-based classification of drugs > G Protein-coupled receptors > Secretin receptor family > Glucagon > GLP1R
  Target-based classification of drugs > G Protein-coupled receptors > Secretin receptor family > Gastric inhibitory polypeptide > GIPR
  New drug approvals in the USA [br08319.html] > New molecular entities and new therapeutic biological products
  New drug approvals in Europe [br08329.html] > European public assessment reports (EPAR) authorised medicine
  New drug approvals in Japan [br08318.html] > Drugs with new active ingredients
  New drug approvals in the USA, Europe and Japan [br08328.html] > Approval dates by FDA, EMA and PMDA

## Comment
  Treatment of type 2 diabetes
  Therapeutic category: 2499
  ATC code: A10BX16
  Product: D11360<JP/US>

## Cross-references
  CAS: 2023788-19-2
  PubChem: 384585338
